AIP (Homo sapiens): relations recorded in Comparative Toxicogenomics Database
This database curates links between chemicals and genes. Its gene-to-gene pairs are inferred by rule, often only because both genes are linked to the same chemical, so the cited papers may not show a direct effect.

AIP has its expression controlled by INS [PMID 28628672].
AIP has its state changed by OGA.
AIP is affected by 17beta-estradiol [PMID 31614463]; 17beta-hydroxy-17-methylestra-4,9,11-trien-3-one [PMID 17152098]; 2,3,7,8-tetrachlorodibenzodioxine [PMID 21998131, 33387578]; 3-isobutyl-1-methyl-7H-xanthine [PMID 28628672]; 9-cis-retinoic acid [PMID 15982314]; Benzo[ghi]perylene [PMID 35182551]; Lactic Acid [PMID 30851411]; Selenium [PMID 19244175]; all-trans-4-oxoretinoic acid [PMID 15982314]; all-trans-retinoic acid [PMID 15982314, 16054129]; benzo[a]pyrene [PMID 27901495]; bisphenol F [PMID 28628672]; caffeine [PMID 35688186]; cyclosporin A [PMID 25562108]; dexamethasone [PMID 28628672]; disodium selenite [PMID 18175754]; doxorubicin [PMID 29803840]; enzyme inhibitor [PMID 23301498]; indometacin [PMID 28628672]; isotretinoin [PMID 15982314]; ivermectin [PMID 32959892]; methotrexate [PMID 17400583]; sunitinib [PMID 31533062]; temozolomide [PMID 31758290]; tert-butyl hydroperoxide [PMID 15336504].
AIP is affected by trichostatin A [PMID 28542535]; valproic acid [PMID 23179753, 25979313, 29154799].